propham
Rattus norvegicus, Comparative Toxicogenomics Database, MeSH C100175

Propham results in increased activity of protein:
- Esr1 (PMID 33352482)
